Regulator: MDH1
Type: protein
Organism: Homo sapiens
Identifier: P40925
Protein name: Malate dehydrogenase, cytoplasmic

Targets:
MDH1 up-regulates the quantity of NADH (small molecule) by chemical modification. PMID 24068518
MDH1 up-regulates the quantity of oxaloacetate(2-) (small molecule) by chemical modification. PMID 24068518
MDH1 down-regulates the quantity of (S)-malate(2-) (small molecule) by chemical modification. PMID 24068518
MDH1 down-regulates the quantity of NAD(1-) (small molecule) by chemical modification. PMID 24068518